probable major facilitator superfamily (MFS) transporter probable MFS transporter (PA3595)

Organism: Pseudomonas aeruginosa PAO1
Location: Cytoplasmic Membrane
General function: transmembrane transport
Specific function: transmembrane transporter activity

Gene Ontology
Component: integral component of membrane
Function: transmembrane transporter activity
Process: transmembrane transport